# GOLGA4
Organism: Homo sapiens
Identifier: Q13439
Protein name: Golgin subfamily A member 4

Regulation collected from pathway and interaction resources:
- Signalling regulators without a cited paper, each acts on GOLGA4: CHEK1 [HPRD, PhosphoSite, iPTMnet, phosphoELM]
- AR (Androgen receptor) regulates transcription of GOLGA4 [HTRIdb; PMID 20610535]
- Phosphorylation at Ser71 by CHEK1 [PhosphoSite]
- Phosphorylation at Ser93 by CHEK1 [HPRD, PhosphoSite, phosphoELM]
- Binding partners, no direction known: ARL1 [HINT, HPRD, Lit-BM-17; PMID 11303027, 12972563, 14580338]; EXOC1 [HINT, IntAct, SPIKE; PMID 33961781, 17043677, 31413325, 17145710]

Intercellular roles and location: extracellular, intracellular